Pathway: betaine biosynthesis via choline pathway
Organism: Citrobacter koseri (strain ATCC BAA-895 / CDC 4225-83 / SGSC4696)

Class: Amine and polyamine biosynthesis

Sub-pathway: betaine aldehyde from choline (cytochrome c reductase route)
Step 1 of 1: Oxygen-dependent choline dehydrogenase, gene betA (CKO_02584), UniProt A8AJN0, EC 1.1.99.1, 1.2.1.8
  choline + A = betaine aldehyde + AH2 [RHEA:17433]
  betaine aldehyde + NAD(+) + H2O = glycine betaine + NADH + 2 H(+) [RHEA:15305]
  Cofactors: FAD
  Function: Involved in the biosynthesis of the osmoprotectant glycine betaine. Catalyzes the oxidation of choline to betaine aldehyde and betaine aldehyde to glycine betaine at the same rate.
  Evidence for the pathway: by sequence model
